Organism: Escherichia coli K-12 MG1655
Source: RegulonDB 14.5
Regulator type: transcription factor
Targets: 13 genes (13 activated, 0 repressed, 0 both)
Sequences: binding site in capitals, flanks in lower case

Regulated transcription units and genes:
- dpiBA (promoter dpiBp2): dpiB, sensor histidine kinase DpiB; dpiA, DNA-binding transcriptional dual regulator DpiA
    activator when bound to P, site tgatttaattGATTTAATGAATAAAATttgccacgat at -37.0 from the transcription start; strong evidence (a person inferred or reviewed a computer inference of sequence function based on similarity to a consensus sequence.; binding of purified proteins). PMID 22101843
    activator when bound to P, site tttatttaatGATTTTAAGTTTTTTAAttaatgtaat at -98.0 from the transcription start; strong evidence (a person inferred or reviewed a computer inference of sequence function based on similarity to a consensus sequence.; binding of purified proteins). PMID 22101843
- aspA-dcuA (promoter aspAp, sigma70): aspA, aspartate ammonia-lyase; aspX, small regulatory RNA AspX; dcuA, C4-dicarboxylate transporter DcuA
    activator when bound to P, site gaatcgcgttTAGCTTATATTGTGGTCattagcaaaa at -161.0 from the transcription start; weak evidence (a person inferred or reviewed a computer inference of sequence function based on similarity to a consensus sequence.; gene expression analysis). PMID 31734389
    activator when bound to P, site tctatttcacAAATTAATAATTAAGGGgtaaaaaccg at -75.0 from the transcription start; weak evidence (a person inferred or reviewed a computer inference of sequence function based on similarity to a consensus sequence.; gene expression analysis). PMID 31734389
- pck (promoter pckp, sigma70): pck, phosphoenolpyruvate carboxykinase (ATP)
    activator when bound to P, site atattcccgcCATATAAACCAAGATTTaaccttttga at -64.0 from the transcription start; weak evidence (a person inferred or reviewed a computer inference of sequence function based on similarity to a consensus sequence.; gene expression analysis). PMID 31734389
    activator when bound to P, site cctaaaatgcTATTTCTGCGATAATAGcaaccgtttc at -13.0 from the transcription start; weak evidence (a person inferred or reviewed a computer inference of sequence function based on similarity to a consensus sequence.; gene expression analysis). PMID 31734389
- frdABCD (promoter frdAp2, sigma38): frdA, fumarate reductase flavoprotein subunit; frdB, fumarate reductase [Fe-S] protein; frdC, fumarate reductase membrane protein FrdC; frdD, fumarate reductase membrane protein FrdD
    activator when bound to P, site cgatctgatgGTTTAGTAATTAAATTAatcatcttca at -104.0 from the transcription start; strong evidence (binding of purified proteins; gene expression analysis). PMID 14996819, 15073297, 9765574, 9973351
- frdABCD (promoter frdAp, sigma70): frdA, fumarate reductase flavoprotein subunit; frdB, fumarate reductase [Fe-S] protein; frdC, fumarate reductase membrane protein FrdC; frdD, fumarate reductase membrane protein FrdD
    activator when bound to P, site cgatctgatgGTTTAGTAATTAAATTAatcatcttca at -104.0 from the transcription start; strong evidence (binding of purified proteins; gene expression analysis). PMID 14996819, 15073297, 9765574, 9973351
- dctA (promoter dctAp, sigma70): dctA, C4 dicarboxylate/orotate:H+ symporter
    activator when bound to P, site aaactgattaCAAAACTTTAAAAAGTGctggtttgtg at -106.0 from the transcription start; strong evidence (binding of purified proteins; gene expression analysis). PMID 14996819, 15073297, 31734389, 10482502, 9973351
- dcuB-fumB (promoter dcuBp2): dcuB, anaerobic C4-dicarboxylate transporter DcuB; fumB, fumarase B
    activator when bound to P, site aaaacgctaaCAAAAGTTAATTAACTAttatgtcacc at -41.0 from the transcription start; strong evidence (binding of purified proteins; electrophoretic mobility shift assay with cellular extracts evidence; gene expression analysis). PMID 14996819, 15073297, 22101843, 35862816
    activator when bound to P, site ggtgaacggtGTTTTTAATTTCAAAACgctaacaaaa at -63.0 from the transcription start; strong evidence (binding of purified proteins; electrophoretic mobility shift assay with purified protein evidence; gene expression analysis). PMID 14996819, 15073297, 22101843, 35862816

Regulon: DcuR regulon
DcuR regulates several genes involved in C4-dicarboxylate metabolism . In addition, a recent microarray-based global transcriptional profiling study suggested that the DcuR regulon could comprise at least 39 genes, including some involved in lipopolysaccharide biosynthesis and some involved in anaerobic nitrate and nitrite respiration . DcuR is the response regulator in the two-component regulatory system DcuR/DcuS and is a member of the CitAB subfamily of His protein kinases . Autophosphorylation of DcuS is stimulated by C4-dicarboxylates such as fumarate or succinate, and the phosphate group is transferred to DcuR, which is converted to a dimeric form . This protein contains an N-terminal receiver domain that includes the aspartate residue (Asp-56) for phosphorylation and a C-terminal domain that contains a helix-turn-helix motif for DNA binding .
Encoded by: dcuR
Also called: YjdG; DcuR response regulator; DcuR
Active forms: DcuR-P
Effectors bound in the interactions listed: P
